MNXR163847: reaction in the MetaNetX namespace

Reaction: (4E)-4-(1H-Imidazol-5-ylmethylidene)-9-(2-methylbut-3-en-2-yl)-2,5,16-triazatetracyclo[7.7.0.02,7.010,15]hexadeca-10,12,14-triene-3,6-dione + 2 [Reduced NADPH---hemoprotein reductase] + 2 O2 = Glandicoline A + 2 [Oxidized NADPH---hemoprotein reductase] + 3 H2O
Not balanced or not checked.
Compounds:
- (4E)-4-(1H-Imidazol-5-ylmethylidene)-9-(2-methylbut-3-en-2-yl)-2,5,16-triazatetracyclo[7.7.0.02,7.010,15]hexadeca-10,12,14-triene-3,6-dione (MNXM1100969; chebi:182411), C22H23N5O2, charge 0, SMILES C=CC(C)(C)C12CC3C(=O)N/C(=C/C4=CN=CN4)C(=O)N3C1NC1=C2C=CC=C1
- [Reduced NADPH---hemoprotein reductase] (MNXM728239; keggC:C03024)
- O2 (MNXM735438; chebi:15379), O2, charge 0, SMILES O=O
- Glandicoline A (MNXM1363672; keggC:C22166), C22H21N5O3, charge 0, SMILES C=CC(C)(C)C12C=C(O)C(=O)N3/C(=C\C4=CNC=N4)C(=O)NC31NC1=CC=CC=C12
- [Oxidized NADPH---hemoprotein reductase] (MNXM729103; keggC:C03161)
- H2O (WATER; mnx:WATER), H2O, charge 0, SMILES [H]O[H]
EC numbers: 1.14.14.-

The same reaction in each source database:
- KEGG R12441: Roquefortine C + 2 [Reduced NADPH---hemoprotein reductase] + 2 Oxygen <=> Glandicoline A + 2 [Oxidized NADPH---hemoprotein reductase] + 3 H2O
